Pathway: 7,8-dihydroneopterin triphosphate biosynthesis
Organism: Chelativorans sp. (strain BNC1)

Class: Cofactor biosynthesis

Sub-pathway: 7,8-dihydroneopterin triphosphate from GTP
Step 1 of 1: GTP cyclohydrolase 1, gene folE (Meso_1004), UniProt Q11JM4, EC 3.5.4.16
  GTP + H2O = 7,8-dihydroneopterin 3'-triphosphate + formate + H(+) [RHEA:17473]
  Evidence for the pathway: by sequence model
